MNXR207130: reaction in the MetaNetX namespace

Reaction: (2E)-Decenoyl-ACP (MNXM1563646) + NADPH (MNXM738702) = Decanoyl-ACP (MNXM1563647) + NADP(+) (MNXM5)
Not balanced or not checked.

The same reaction in each source database:
- VMH r0767: Nicotinamide adenine dinucleotide phosphate + Decanoyl-ACP => h + Nicotinamide adenine dinucleotide phosphate - reduced + (2E)-Decenoyl-ACP
